Arginine biosynthesis in Saccharomyces cerevisiae S288C
Subsystem of yeast-GEM, a genome-scale metabolic model of Saccharomyces cerevisiae S288C, version 9.1.1. It holds 11 reactions and 9 genes.

1. N-acteylglutamate synthase, EC 2.3.1.1, 2.3.1.35
   acetyl-CoA + L-glutamate <-> CoA + H+ + N-acetyl-L-glutamate  (mitochondrion)
   Genes: ARG2 [YJL071W] or ARG7 [YMR062C]

2. acetylglutamate kinase, EC 1.2.1.38, 2.7.2.8
   ATP + N-acetyl-L-glutamate -> ADP + N-acetyl-L-gamma-glutamyl phosphate  (mitochondrion)
   Genes: ARG56 [YER069W]

3. N-acetyl-g-glutamyl-phosphate reductase, EC 1.2.1.38, 2.7.2.8
   H+ + N-acetyl-L-gamma-glutamyl phosphate + NADPH -> 2-acetamido-5-oxopentanoate + NADP(+) + phosphate  (mitochondrion)
   Genes: ARG56 [YER069W]

4. acteylornithine transaminase, EC 2.6.1.11
   2-acetamido-5-oxopentanoate + L-glutamate -> 2-oxoglutarate + N(2)-acetyl-L-ornithine  (mitochondrion)
   Genes: ARG8 [YOL140W]

5. ornithine transacetylase, EC 2.3.1.1, 2.3.1.35
   L-glutamate + N(2)-acetyl-L-ornithine -> N-acetyl-L-glutamate + ornithine  (mitochondrion)
   Genes: ARG7 [YMR062C]

6. allophanate hydrolase, EC 3.5.1.54, 6.3.4.6
   3 H+ + H2O + urea-1-carboxylic acid -> 2 ammonium + 2 CO2  (cytoplasm)
   Genes: DUR12 [YBR208C]

7. arginase, EC 3.5.3.1
   H2O + L-arginine -> ornithine + urea  (cytoplasm)
   Genes: CAR1 [YPL111W]

8. ornithine carbamoyltransferase, EC 2.1.3.3
   carbamoyl phosphate + ornithine -> H+ + L-citrulline + phosphate  (cytoplasm)
   Genes: ARG3 [YJL088W]

9. argininosuccinate synthase, EC 6.3.4.5
   ATP + L-aspartate + L-citrulline <-> (N(omega)-L-arginino)succinic acid + AMP + diphosphate + H+  (cytoplasm)
   Genes: ARG1 [YOL058W]
   Evidence: PMID 35347
   Note: MetaNetX ID curated (PR #220)

10. argininosuccinate lyase, EC 4.3.2.1
   (N(omega)-L-arginino)succinic acid <-> fumarate + L-arginine  (cytoplasm)
   Genes: ARG4 [YHR018C]
   Note: MetaNetX ID curated (PR #220)

11. urea carboxylase, EC 3.5.1.54, 6.3.4.6
   ATP + bicarbonate + urea -> ADP + H+ + phosphate + urea-1-carboxylic acid  (cytoplasm)
   Genes: DUR12 [YBR208C]